# 4-Amino-L-allothreonine <=> L-2,4-Diaminobutanoate
KEGG reaction R13640

## Equation
4-Amino-L-allothreonine <=> L-2,4-Diaminobutanoate

## Substrate-product pairs
* L-2,4-Diaminobutanoate / 4-Amino-L-allothreonine (RC00773)

## Pathways
* Glycine, serine and threonine metabolism (map00260)
* Microbial metabolism in diverse environments (map01120)

## Comment
* unclear reaction

## References
* Mais CN et al. Degradation of the microbial stress protectants and chemical chaperones ectoine  and hydroxyectoine by a bacterial hydrolase-deacetylase complex. J Biol Chem 295:9087-9104 (2020) PMID:32404365
